Operon: metC
Organism: Escherichia coli K-12 MG1655
Source: RegulonDB 14.5
Location: 3152236-3153423, forward strand
Promoter sequences: the transcription start is the capital letter

Genes in order:
1. metC (b3008): cystathionine β-lyase / L-cysteine desulfhydrase / alanine racemase

Transcription units:
- metC, from promoter metCp (sigma70), start -161 from metC, sequence ctgcgcataataatatcaaaacgacgtcgaattgatagtcgttctcattactatttgcatActgccgtacctttgctttct; repressed by MetJ-SAM. Unrated evidence, PMID 8729576.
